LBHD1 (chromosome 11 open reading frame 48)
Signalling relations curated in SPIKE. Organism: Homo sapiens.

Upstream: ATR regulates (effect not stated) LBHD1 by phosphorylation. Stokes et al (Comb Lab) [Stokes 2007, PMID 18077418]
Upstream: ATM regulates (effect not stated) LBHD1 by phosphorylation [Matsuoka 2007, PMID 17525332]